Working model of relaxin sustained-vasodilatory response
Maternal vasodilation in pregnancy: the emerging role of relaxin. Kirk P. Conrad. Am J Physiol Regul Integr Comp Physiol. 2011 Aug;301(2):R267-R275. PMC3154715, F3

Working model of relaxin sustained-vasodilatory response. The precise localization of VEGF and PGF in the relaxin vasodilatory pathway is currently unknown, but two possibilities are depicted (?): relaxin may increase expression of angiogenic growth factor(s) in the arterial wall and/or release them from the extracellular matrix via MMP-9 or -2. Inhibitors of pregnancy- and/or relaxin-induced vasodilation are shown in the boxes. ET, endothelin; MMP, matrix metalloproteinase; ECM, extracellular matrix; RPF, renal plasma flow; GFR, glomerular filtration rate; RXFP, relaxin/insulin-like family peptide receptors; SU5416, vascular endothelial growth factor receptor tyrosine kinase inhibitor; GM6001, a general MMP inhibitor; cyclic CTT, a specific peptide inhibitor of MMP-2, cyclic CTTHWGFTLC; TIMP-2, tissue inhibitor of metalloproteinase; RES-701–1, a specific ETB receptor antagonist; SB209670, a mixed ETA and ETB receptor antagonist; l-NAME, NG-nitro-l-arginine methyl ester; l-NMMA, l-NG-monoethyl-arginine. Note that RXFP2 knockout (in mice), STT (control peptide for cyclic CTT), heat inactivated TIMP-2, BQ-123 (a specific ETA receptor antagonist), phosphoramidon (an inhibitor of the classical endothelin converting enzyme), d-NAME, and isotype-matched IgGs (controls for neutralizing antibodies) did not affect the sustained vasodilatory responses to relaxin. See text for details and supporting references. [Modified from McGuane JT, Danielson LA, Debrah JE, Rubin JP, Novak J, Conrad KP ()].

Candidate Homo sapiens genes, from OCR of the figure and alias matching: RXFP1, MICE, TIMP2, PGF
